OPTC: pathway-derived functional interactions
Reactome functional interaction network. Organism: Homo sapiens.

OPTC is acted on by [catalysis] MMP13, MMP2, MMP7.